Candidate Homo sapiens genes, from OCR of the figure and alias matching: SFRP4, SFRP5, WNT3A, WNT5A, CTNNB1

Caption: Schematic diagram showing the pathways involved in the pathogenesis of vascular calcification (VC) in chronic kidney disease (CKD). As CKD progresses, secreted frizzled-related protein 5 (sFRP5) and Wnt5a levels decrease, while Wnt3a levels increase. Wnt3a can activate the canonical or noncanonical Wnt signaling pathway. With regard to the pathogenesis of VC, Wnt3a activates noncanonical (ROCK/JNK) Wnt signaling, which leads to the trans-differentiation of vascular smooth muscle cells (VSMCs) into osteoblast-like cells. sFRP5 inhibits Wnt3a-mediated activation of the noncanonical Wnt signaling pathway, leading to the attenuation of the osteoblastic trans-differentiation of VSMCs. Wnt5a inhibits canonical Wnt signaling, which leads to the suppression of osteoblast activation following bone loss in CKD. The solid arrows indicate activation, the dashed lines with blocked ends indicate inhibition, and the dashed arrows indicate reductions in the CKD environment.
Paper: Reduction of Secreted Frizzled-Related Protein 5 Drives Vascular Calcification through Wnt3a-Mediated Rho/ROCK/JNK Signaling in Chronic Kidney Disease. Yun Jung Oh, et al. Int J Mol Sci. 2020 May;21(10):3539. PMC7278993, F8
Pathway figure: Schematic diagram showing the pathways involved in the pathogenesis of vascular calcification (VC) in chronic kidney disease (CKD)
